Possible Homo sapiens genes, matched automatically to the figure's text: TSHR, SMAD2, SMAD3, SMAD4, PAX8, TTF1

Caption: Regulation of NIS expression. The expression of NIS is influenced by the PI3K and MAPK signaling pathways. At the transcriptional level, abnormal MAPK signaling pathway initially reduces NIS expression by inhibiting histone acetylation at the promoter region. Subsequently, it downregulates NIS transcription by promoting the inhibitory effects of the TGFβ-Smad signaling pathway on NUE. Additionally, abnormal PI3K signaling pathway can inhibit the promotion effect of TSH-dependent NIS expression pathway on NUE, thereby leading to a downregulation of NIS expression. At the translational level, both abnormal PI3K and MAPK signaling pathways can impair the proper localization of NIS to the cell membrane
Paper: Systemic treatments for radioiodine-refractory thyroid cancers. Piaohong Chen, et al. Front Endocrinol (Lausanne). 2024;15(NA). PMC11518755, F2
Pathway figure: NIS expression
